Organism: Klebsiella variicola (strain 342) (Klebsiella pneumoniae)

Sub-pathway: protein N(6)-(lipoyl)lysine from lipoate
Step 1 of 2: Lipoate-protein ligase A, gene lplA (KPK_4773), UniProt B5Y273, EC 6.3.1.20
  L-lysyl-[lipoyl-carrier protein] + (R)-lipoate + ATP = N(6)-[(R)-lipoyl]-L-lysyl-[lipoyl-carrier protein] + AMP + diphosphate + H(+) [RHEA:49288]
  Location: Cytoplasm
  Evidence for the pathway: by sequence model
Step 2 of 2: Lipoate-protein ligase A, gene lplA (KPK_4773), UniProt B5Y273, EC 6.3.1.20
  L-lysyl-[lipoyl-carrier protein] + (R)-lipoate + ATP = N(6)-[(R)-lipoyl]-L-lysyl-[lipoyl-carrier protein] + AMP + diphosphate + H(+) [RHEA:49288]
  Location: Cytoplasm
  Evidence for the pathway: by sequence model

Pathway: protein lipoylation via exogenous pathway (protein modification) in Klebsiella variicola (strain 342) (Klebsiella pneumoniae).
